Organism: Mus musculus
Source: PhosphoSitePlus regulatory sites

Modified sites with a known effect (4):
- S2 phosphorylation: ______MsSKKAKTK | process: cytoskeletal reorganization; cell adhesion, altered | note: induced disassembly of stress fibers and decreased large focal adhesions | PMID 17928407
- S3 phosphorylation: _____MSsKKAKTKT | process: cytoskeletal reorganization; cell adhesion, altered | note: induced disassembly of stress fibers and decreased large focal adhesions | PMID 17928407
- T19 phosphorylation: KKRPQRAtSNVFAMF | process: apoptosis, inhibited | PMID 11485996
- S20 phosphorylation: KRPQRATsNVFAMFD | function: activity, induced; molecular association, regulation | process: cell motility, induced; apoptosis, inhibited; cytoskeletal reorganization | PMID 11485996; 19062278; 34113824

Protein: Myl12b (myosin, light chain 12B, regulatory)
Protein type: Contractile
UniProt: Q3THE2
